3-(6-isobutyl-9-methoxy-1,4-dioxo-1,2,3,4,6,7,12,12a-octahydropyrazino(1',2'-1,6)pyrido(3,4-b)indol-3-yl)propionic acid tert-butyl ester
Homo sapiens, Comparative Toxicogenomics Database, MeSH C541506

3-(6-isobutyl-9-methoxy-1,4-dioxo-1,2,3,4,6,7,12,12a-octahydropyrazino(1',2'-1,6)pyrido(3,4-b)indol-3-yl)propionic acid tert-butyl ester results in decreased activity of protein:
- ABCB11 (PMID 24014644)
- ABCG2 (PMID 18623116)

3-(6-isobutyl-9-methoxy-1,4-dioxo-1,2,3,4,6,7,12,12a-octahydropyrazino(1',2'-1,6)pyrido(3,4-b)indol-3-yl)propionic acid tert-butyl ester results in increased expression of protein:
- ABCG2 (PMID 27879033)

Interactions in context:
- 3-(6-isobutyl-9-methoxy-1,4-dioxo-1,2,3,4,6,7,12,12a-octahydropyrazino(1',2'-1,6)pyrido(3,4-b)indol-3-yl)propionic acid tert-butyl ester inhibits the reaction [ABCB11 protein results in increased transport of Taurocholic Acid] (PMID 24014644)
- 3-(6-isobutyl-9-methoxy-1,4-dioxo-1,2,3,4,6,7,12,12a-octahydropyrazino(1',2'-1,6)pyrido(3,4-b)indol-3-yl)propionic acid tert-butyl ester inhibits the reaction [ABCG2 protein results in increased export of bisbenzimide ethoxide trihydrochloride] (PMID 26907376)
- 3-(6-isobutyl-9-methoxy-1,4-dioxo-1,2,3,4,6,7,12,12a-octahydropyrazino(1',2'-1,6)pyrido(3,4-b)indol-3-yl)propionic acid tert-butyl ester inhibits the reaction [ABCG2 protein results in increased export of Daunorubicin] (PMID 35972551)
- 3-(6-isobutyl-9-methoxy-1,4-dioxo-1,2,3,4,6,7,12,12a-octahydropyrazino(1',2'-1,6)pyrido(3,4-b)indol-3-yl)propionic acid tert-butyl ester inhibits the reaction [ABCG2 protein results in increased export of Glyburide] (PMID 26850786)
- 3-(6-isobutyl-9-methoxy-1,4-dioxo-1,2,3,4,6,7,12,12a-octahydropyrazino(1',2'-1,6)pyrido(3,4-b)indol-3-yl)propionic acid tert-butyl ester inhibits the reaction [ABCG2 protein results in increased export of Mitoxantrone] (PMID 16442095)
- 3-(6-isobutyl-9-methoxy-1,4-dioxo-1,2,3,4,6,7,12,12a-octahydropyrazino(1',2'-1,6)pyrido(3,4-b)indol-3-yl)propionic acid tert-butyl ester inhibits the reaction [ABCG2 protein results in increased secretion of 1-hydroxypyrene metabolite] (PMID 24140465)
- 3-(6-isobutyl-9-methoxy-1,4-dioxo-1,2,3,4,6,7,12,12a-octahydropyrazino(1',2'-1,6)pyrido(3,4-b)indol-3-yl)propionic acid tert-butyl ester inhibits the reaction [ABCG2 protein results in increased transport of Mitoxantrone] (PMID 18834354)
- 3-(6-isobutyl-9-methoxy-1,4-dioxo-1,2,3,4,6,7,12,12a-octahydropyrazino(1',2'-1,6)pyrido(3,4-b)indol-3-yl)propionic acid tert-butyl ester promotes the reaction [ABCG2 protein polymorphism results in decreased export of Glyburide] (PMID 26850786)
- [3-(6-isobutyl-9-methoxy-1,4-dioxo-1,2,3,4,6,7,12,12a-octahydropyrazino(1',2'-1,6)pyrido(3,4-b)indol-3-yl)propionic acid tert-butyl ester results in decreased activity of ABCG2 protein] inhibits the reaction [Folic Acid deficiency results in decreased susceptibility to Mitoxantrone] (PMID 18623116)
- [3-(6-isobutyl-9-methoxy-1,4-dioxo-1,2,3,4,6,7,12,12a-octahydropyrazino(1',2'-1,6)pyrido(3,4-b)indol-3-yl)propionic acid tert-butyl ester results in decreased activity of ABCG2 protein] which results in decreased export of bisbenzimide ethoxide trihydrochloride (PMID 34896433)
- [3-(6-isobutyl-9-methoxy-1,4-dioxo-1,2,3,4,6,7,12,12a-octahydropyrazino(1',2'-1,6)pyrido(3,4-b)indol-3-yl)propionic acid tert-butyl ester results in decreased activity of ABCG2 protein] which results in decreased export of Mitoxantrone (PMID 34896433)
- [3-(6-isobutyl-9-methoxy-1,4-dioxo-1,2,3,4,6,7,12,12a-octahydropyrazino(1',2'-1,6)pyrido(3,4-b)indol-3-yl)propionic acid tert-butyl ester results in decreased activity of ABCG2 protein] which results in decreased transport of Benzo(a)pyrene metabolite (PMID 15917307)
- [3-(6-isobutyl-9-methoxy-1,4-dioxo-1,2,3,4,6,7,12,12a-octahydropyrazino(1',2'-1,6)pyrido(3,4-b)indol-3-yl)propionic acid tert-butyl ester results in decreased activity of ABCG2 protein] which results in decreased transport of benzoylhypaconine (PMID 23200901)
- [3-(6-isobutyl-9-methoxy-1,4-dioxo-1,2,3,4,6,7,12,12a-octahydropyrazino(1',2'-1,6)pyrido(3,4-b)indol-3-yl)propionic acid tert-butyl ester results in decreased activity of ABCG2 protein] which results in decreased transport of hypaconitine (PMID 23200901)
- [3-(6-isobutyl-9-methoxy-1,4-dioxo-1,2,3,4,6,7,12,12a-octahydropyrazino(1',2'-1,6)pyrido(3,4-b)indol-3-yl)propionic acid tert-butyl ester results in decreased activity of ABCG2 protein] which results in decreased transport of mesaconitine (PMID 23200901)
- [3-(6-isobutyl-9-methoxy-1,4-dioxo-1,2,3,4,6,7,12,12a-octahydropyrazino(1',2'-1,6)pyrido(3,4-b)indol-3-yl)propionic acid tert-butyl ester results in decreased activity of ABCG2 protein] which results in increased transport of 2-amino-1-methyl-6-phenylimidazo(4,5-b)pyridine (PMID 18680760)
- ABCG2 protein affects the reaction [3-(6-isobutyl-9-methoxy-1,4-dioxo-1,2,3,4,6,7,12,12a-octahydropyrazino(1',2'-1,6)pyrido(3,4-b)indol-3-yl)propionic acid tert-butyl ester results in decreased transport of pheophorbide a] (PMID 30217652)
- [bisphenol A results in decreased activity of ABCG2 protein] which results in decreased transport of 3-(6-isobutyl-9-methoxy-1,4-dioxo-1,2,3,4,6,7,12,12a-octahydropyrazino(1',2'-1,6)pyrido(3,4-b)indol-3-yl)propionic acid tert-butyl ester (PMID 34073890)
- 3-(6-isobutyl-9-methoxy-1,4-dioxo-1,2,3,4,6,7,12,12a-octahydropyrazino(1',2'-1,6)pyrido(3,4-b)indol-3-yl)propionic acid tert-butyl ester inhibits the reaction [UGT1A1 protein results in increased glucuronidation of anhydroicaritin] (PMID 30237061)

Effects on cell and tissue processes:
- [3-(6-isobutyl-9-methoxy-1,4-dioxo-1,2,3,4,6,7,12,12a-octahydropyrazino(1',2'-1,6)pyrido(3,4-b)indol-3-yl)propionic acid tert-butyl ester results in increased susceptibility to Mitoxantrone] which results in decreased cellular metabolic process, in Trophoblasts, Cell Line, Tumor (PMID 30610963)
- [3-(6-isobutyl-9-methoxy-1,4-dioxo-1,2,3,4,6,7,12,12a-octahydropyrazino(1',2'-1,6)pyrido(3,4-b)indol-3-yl)propionic acid tert-butyl ester results in increased susceptibility to perfluorooctane sulfonic acid] which results in decreased cellular metabolic process, in Trophoblasts, Cell Line, Tumor (PMID 30610963)
- [3-(6-isobutyl-9-methoxy-1,4-dioxo-1,2,3,4,6,7,12,12a-octahydropyrazino(1',2'-1,6)pyrido(3,4-b)indol-3-yl)propionic acid tert-butyl ester results in increased susceptibility to Zearalenone] which results in decreased cellular metabolic process, in Trophoblasts, Cell Line, Tumor (PMID 30610963)
- [3-(6-isobutyl-9-methoxy-1,4-dioxo-1,2,3,4,6,7,12,12a-octahydropyrazino(1',2'-1,6)pyrido(3,4-b)indol-3-yl)propionic acid tert-butyl ester results in increased susceptibility to Zeranol] which results in decreased cellular metabolic process, in Trophoblasts, Cell Line, Tumor (PMID 30610963)
- 3-(6-isobutyl-9-methoxy-1,4-dioxo-1,2,3,4,6,7,12,12a-octahydropyrazino(1',2'-1,6)pyrido(3,4-b)indol-3-yl)propionic acid tert-butyl ester results in decreased efflux transmembrane transporter activity, in Trophoblasts, Cell Line, Tumor (PMID 30610963)
- [3-(6-isobutyl-9-methoxy-1,4-dioxo-1,2,3,4,6,7,12,12a-octahydropyrazino(1',2'-1,6)pyrido(3,4-b)indol-3-yl)propionic acid tert-butyl ester results in decreased efflux transmembrane transporter activity] which results in decreased export of bisbenzimide ethoxide trihydrochloride, in Trophoblasts, Cell Line, Tumor (PMID 30610963)
- [3-(6-isobutyl-9-methoxy-1,4-dioxo-1,2,3,4,6,7,12,12a-octahydropyrazino(1',2'-1,6)pyrido(3,4-b)indol-3-yl)propionic acid tert-butyl ester results in decreased efflux transmembrane transporter activity] which results in decreased export of Zearalenone, in Trophoblasts, Cell Line, Tumor (PMID 30610963)
- 3-(6-isobutyl-9-methoxy-1,4-dioxo-1,2,3,4,6,7,12,12a-octahydropyrazino(1',2'-1,6)pyrido(3,4-b)indol-3-yl)propionic acid tert-butyl ester results in decreased export across plasma membrane, in Trophoblasts, Cell Line, Tumor (PMID 30610963)
- [3-(6-isobutyl-9-methoxy-1,4-dioxo-1,2,3,4,6,7,12,12a-octahydropyrazino(1',2'-1,6)pyrido(3,4-b)indol-3-yl)propionic acid tert-butyl ester results in decreased export across plasma membrane] which results in decreased export of bisbenzimide ethoxide trihydrochloride, in Trophoblasts, Cell Line, Tumor (PMID 30610963)
- [3-(6-isobutyl-9-methoxy-1,4-dioxo-1,2,3,4,6,7,12,12a-octahydropyrazino(1',2'-1,6)pyrido(3,4-b)indol-3-yl)propionic acid tert-butyl ester results in decreased export across plasma membrane] which results in decreased export of Zearalenone, in Trophoblasts, Cell Line, Tumor (PMID 30610963)
- 3-(6-isobutyl-9-methoxy-1,4-dioxo-1,2,3,4,6,7,12,12a-octahydropyrazino(1',2'-1,6)pyrido(3,4-b)indol-3-yl)propionic acid tert-butyl ester analog results in increased negative regulation of stem cell population maintenance, in Urothelium, Cell Line, Tumor, Neoplastic Stem Cells (PMID 32673656)
- Folic Acid deficiency inhibits the reaction [3-(6-isobutyl-9-methoxy-1,4-dioxo-1,2,3,4,6,7,12,12a-octahydropyrazino(1',2'-1,6)pyrido(3,4-b)indol-3-yl)propionic acid tert-butyl ester results in decreased positive regulation of cell population proliferation], in Caco-2 Cells (PMID 18623116)
- [3-(6-isobutyl-9-methoxy-1,4-dioxo-1,2,3,4,6,7,12,12a-octahydropyrazino(1',2'-1,6)pyrido(3,4-b)indol-3-yl)propionic acid tert-butyl ester results in decreased activity of ABCG2 protein] which affects regulation of toxin transport, in Caco-2 Cells (PMID 23200901)
